Category: Membrane associated guanylate kinases
Organism: Homo sapiens
Source: HGNC, mainclass

Members (26):
1. CACNB1, CACNB2, CACNB3, CACNB4, CARD10, CARD11, CARD14, CASK, DLG1, DLG2, DLG3, DLG4, DLG5, MAGI1, MAGI2, MAGI3, MPP1, MPP2, MPP3, MPP4, MPP7, PALS1, PALS2, TJP1, TJP2, TJP3